Organism: Homo sapiens

Regulation collected from pathway and interaction resources:
- Binding partners, no direction known: PRSS23 [HPRD, SPIKE; PMID 16169070, 17145710]

Intercellular roles and location: intracellular, secreted

Target: GATD1
Identifier: Q8NB37
Protein name: Glutamine amidotransferase-like class 1 domain-containing protein 1